# paired box protein 6
KEGG ortholog K08031
Symbol: PAX6

## Pathways
Signaling pathways regulating pluripotency of stem cells (map04550)
Maturity onset diabetes of the young (map04950)

## Diseases
Aniridia (H00635)
Microphthalmia (H01027)
Ocular coloboma (H01114)
Anterior segment dysgenesis (H01159)
Foveal hypoplasia (H01256)
Autosomal dominant keratitis (H01273)
Optic nerve hypoplasia (H02203)

## Functional classification
KEGG Orthology (KO) > Brite Hierarchies > Protein families: genetic information processing > Transcription factors
Transcription factors > Eukaryotic type > Helix-turn-helix > Homeo domain Paired-related

## Genes in model organisms
Homo sapiens (human): PAX6
Mus musculus (house mouse): Pax6
Drosophila melanogaster (fruit fly): toy
Caenorhabditis elegans (nematode): vab-3
Rattus norvegicus (rat): Pax6
Danio rerio (zebrafish): pax10, pax6a, pax6b

## References
Kumar K et al. PAX6 gene analysis in irido-fundal coloboma. Mol Vis 17:1414-9 (2011)
Prosser J and van Heyningen V. PAX6 mutations reviewed. PMID:9482572
St-Onge L et al. Pax6 is required for differentiation of glucagon-producing alpha-cells in mouse pancreas. Nature 387:406-9 (1997) PMID:9163426
